Caption: Referral Pathway for Cardiologists to Suspect CAV: From Image Features to Timely Rheumatologist ConsultationESR = erythrocyte sedimentation rate; hs-CRP = high-sensitivity C-reactive protein; PAD = peripheral artery disease; w/o = without; w/ = with; y/o = years old; other abbreviations as in Figure 1
Paper: Coronary Artery Vasculitis. Tianhao Zhang, et al. JACC Case Rep. 2025 Sep 24;30(29). PMC12539434, F4
Pathway figure: Coronary Artery Vasculitis
